AGTR1: pathway-derived functional interactions
Reactome functional interaction network. Organism: Homo sapiens.

AGTR1 acts on [activation] ARF6.
AGTR1 acts on and is inhibited (-) by [activation, inhibition] ANGPT1, ANGPT4, F2.
AGTR1 inhibits (-) [inhibition, same complex, shared input] AGT.
AGTR1 is acted on by [catalysis, shared input] CYSLTR1, CYSLTR2.
AGTR1 is functionally linked, without direction, to [same complex, shared input] GNA11, GNA14, GNA15, GNAQ, GNB1, GNG2.
AGTR1 is functionally linked, without direction, to [same reaction] ETS1, FGF2, FOXO1.